Phytosterols
Mus musculus, Comparative Toxicogenomics Database, MeSH D010840

Interactions in context:
- APOE gene mutant form affects the reaction [Phytosterols results in increased expression of CYP51 mRNA] (PMID 18155511)
- APOE gene mutant form affects the reaction [Phytosterols results in increased expression of CYP7B1 mRNA] (PMID 18155511)
- APOE gene mutant form affects the reaction [Phytosterols results in increased expression of FADS1 mRNA] (PMID 18155511)
- APOE gene mutant form affects the reaction [Phytosterols results in increased expression of FADS2 mRNA] (PMID 18155511)
- APOE gene mutant form affects the reaction [Phytosterols results in increased expression of HMGCR mRNA] (PMID 18155511)
- APOE gene mutant form affects the reaction [Phytosterols results in increased expression of HMGCS1 mRNA] (PMID 18155511)
- APOE gene mutant form affects the reaction [Phytosterols results in increased expression of HSD17B7 mRNA] (PMID 18155511)
- APOE gene mutant form affects the reaction [Phytosterols results in increased expression of LPIN1 mRNA] (PMID 18155511)
- APOE gene mutant form affects the reaction [Phytosterols results in increased expression of PPARGC1B mRNA] (PMID 18155511)
- APOE gene mutant form affects the reaction [Phytosterols results in increased expression of SQLE mRNA] (PMID 18155511)
- [LTF protein co-treated with Phosphatidylcholines co-treated with Phytosterols] inhibits the reaction [Lipopolysaccharides results in increased expression of TNF protein] (PMID 16141546)
